MNXR176773: RXN-3183.c

Reaction: 7-hydroxy-2-oxindole-3-acetate + Glucosylated-Glucose-Acceptors = 7-hydroxy-2-oxindole-3-acetic acid beta-D-glucoside + a non glucosylated D-glucose acceptor
Not balanced or not checked.

The same reaction in each source database:
- ModelSEED rxn23842 (RXN-3183.c): 7-hydroxy-2-indolinone-3-acetic acid + Glucosylated-Glucose-Acceptors = 7-(o-beta-glucopyranosyl)-2-oxindole-3-acetic acid + Non-Glucosylated-Glucose-Acceptors
